chelerythrine
Canis lupus familiaris, Comparative Toxicogenomics Database, MeSH C016299

Effects on cell and tissue processes:
- [chelerythrine results in decreased regulation of vascular associated smooth muscle cell membrane depolarization] which results in decreased positive regulation of membrane depolarization, in Mesenteric Veins, Muscle, Smooth, Vascular (PMID 15958164)
- chelerythrine results in decreased regulation of vascular associated smooth muscle cell membrane depolarization, in Mesenteric Veins, Muscle, Smooth, Vascular (PMID 15958164)
